3-[(2-aminophenyl)amino]-2-oxopropanoate (cpd33655) in ModelSEED biochemistry

formula C9H9N2O3, charge -1, mass 193.182; SMILES Nc1ccccc1NCC(=O)C(=O)[O-]; InChIKey PMZXRQOQGVQMFD-UHFFFAOYSA-M

MetaCyc CPD-18546

Formed in:
- H+ + (2S,3R)-2-[(2-aminophenyl)amino]-3-carboxy-3-oxopropanoate => CO2 + 3-[(2-aminophenyl)amino]-2-oxopropanoate (rxn41207)
Consumed in:
- H+ + 3-[(2-aminophenyl)amino]-2-oxopropanoate => H2O + 3,4-dihydroquinoxaline-2-carboxylate (rxn43592)